3,4-dihydroxybenzoate-adenylate (cpd22964) in ModelSEED biochemistry

formula C17H17N5O10P, charge -1, mass 483.0; SMILES Nc1ncnc2c1ncn2[C@@H]1O[C@H](COP(=O)([O-])OC(=O)c2ccc(O)c(O)c2)[C@@H](O)[C@H]1O; InChIKey YDVDHHNNOYDHLY-XNIJJKJLSA-M

Synonyms: (3,4-dihydroxybenzoate)adenylate; 3,4-dihydroxybenzoyl-5'-AMP

MetaCyc CPD-11474; ChEBI 144942

Formed in:
- ATP + H+ + Protocatechuate <=> PPi + 3,4-dihydroxybenzoate-adenylate (rxn21033)
Consumed in:
- 3,4-dihydroxybenzoate-adenylate + Holo-AsbD-Proteins <=> AMP + H+ + 34-DHB-AsbD-Proteins (rxn21034)
- 3,4-dihydroxybenzoate-adenylate + Holo-Aryl-Carrier-Proteins <=> AMP + H+ + 34-DHB-AsbD-Proteins (rxn46025)
- 3,4-dihydroxybenzoate-adenylate + holo-[aryl-carrier protein] <=> AMP + H+ + 3,4-dihydroxybenzoyl-[aryl-carrier protein] (rxn55263)